anandamide degradation
Source: HumanCyc, through Pathway Commons. Organism: Homo sapiens.
These relations were computed from reaction records, so a cited paper may support only one of the underlying steps.

Network:
Each of (10Z)-1,1,1-Trifluoro-19-hydroxy-10-nonadecen-3-one, linoleoyl ethanolamide affects FAAH [PMID 9122178, 9822713].
anandamide is consumed under control of FAAH2 [PMID 17015445, 19926788]; FAAH [PMID 9122178, 9822713, 17015445, 19926788].
anandamide is used to produce arachidonate [PMID 10610717, 11585048, 12023533, 12060782, 15655246, 17015445 and 1 more]; ethanolaminium(1+) [PMID 11585048, 12023533, 12060782].
FAAH controls production of arachidonate [PMID 9122178, 9822713, 17015445, 19926788]; ethanolaminium(1+) [PMID 9122178, 9822713].
FAAH2 controls production of arachidonate [PMID 17015445, 19926788]; ethanolaminium(1+) [PMID 17015445].

Genes (2): FAAH, FAAH2
Small molecules (5): (10Z)-1,1,1-Trifluoro-19-hydroxy-10-nonadecen-3-one; anandamide; arachidonate; ethanolaminium(1+); linoleoyl ethanolamide